Type: protein
Organism: Homo sapiens

Targets:
- [this protein] up-regulates the activity of TNFAIP3 by binding. PMID 10435631
- [this protein] down-regulates the activity of TRAF3 by binding. PMID 21885437

Regulator: TAX1BP1
Identifier: Q86VP1
Protein name: Tax1-binding protein 1